Polyethyleneimine
Mus musculus, Comparative Toxicogenomics Database, MeSH D011094

Polyethyleneimine results in increased secretion of protein:
- Csf3, Il6, Tnf (PMID 19444927)

Interactions in context:
- [Polyethyleneimine co-treated with Magnetite Nanoparticles] results in increased expression of AGMO mRNA (PMID 26378955)
- [Polyethyleneimine co-treated with Polydeoxyribonucleotides] results in increased expression of ATF4 mRNA (PMID 35690296)
- Polyethyleneimine inhibits the reaction [[Polyethyleneimine co-treated with Polydeoxyribonucleotides] results in increased expression of ATF4 mRNA] (PMID 35690296)
- [Polyethyleneimine co-treated with Polydeoxyribonucleotides] results in increased expression of DDIT3 mRNA (PMID 35690296)
- Polyethyleneimine inhibits the reaction [[Polyethyleneimine co-treated with Polydeoxyribonucleotides] results in increased expression of DDIT3 mRNA] (PMID 35690296)
- [Polyethyleneimine co-treated with Magnetite Nanoparticles] results in increased expression of DTX1 mRNA (PMID 26378955)
- [Polyethyleneimine co-treated with Polydeoxyribonucleotides] results in increased expression of HSPA5 mRNA (PMID 35690296)
- Polyethyleneimine inhibits the reaction [[Polyethyleneimine co-treated with Polydeoxyribonucleotides] results in increased expression of HSPA5 mRNA] (PMID 35690296)
- [Polyethyleneimine co-treated with Magnetite Nanoparticles] results in increased expression of LCN2 mRNA (PMID 26378955)
- [Polyethyleneimine co-treated with Magnetite Nanoparticles] results in decreased expression of RNF24 mRNA (PMID 26378955)
- [Polyethyleneimine co-treated with Polydeoxyribonucleotides] results in increased expression of and results in increased splicing of XBP1 mRNA (PMID 35690296)
- Polyethyleneimine inhibits the reaction [[Polyethyleneimine co-treated with Polydeoxyribonucleotides] results in increased expression of and results in increased splicing of XBP1 mRNA] (PMID 35690296)

Effects on cell and tissue processes:
- [Polyethyleneimine co-treated with cobalt ferrite analog] results in increased cell death, in Skin, Cell Line, Tumor (PMID 28223195)
- [Polyethyleneimine co-treated with Polydeoxyribonucleotides] results in increased positive regulation of cell death, in Neural Stem Cells, Cell Line, Tumor (PMID 35690296)
- Polyethyleneimine inhibits the reaction [[Polyethyleneimine co-treated with Polydeoxyribonucleotides] results in increased positive regulation of cell death], in Neural Stem Cells, Cell Line, Tumor (PMID 35690296)
- [Polyethyleneimine co-treated with Polydeoxyribonucleotides] results in increased positive regulation of endoplasmic reticulum unfolded protein response, in Neural Stem Cells, Cell Line, Tumor (PMID 35690296)
- Polyethyleneimine inhibits the reaction [[Polyethyleneimine co-treated with Polydeoxyribonucleotides] results in increased positive regulation of endoplasmic reticulum unfolded protein response], in Neural Stem Cells, Cell Line, Tumor (PMID 35690296)
- [Polyethyleneimine co-treated with cobalt ferrite analog] results in increased reactive oxygen species biosynthetic process, in Skin, Cell Line, Tumor (PMID 28223195)
